Pathway: L-isoleucine biosynthesis
Organism: Rhizobium etli (strain ATCC 51251 / DSM 11541 / JCM 21823 / NBRC 15573 / CFN 42)

Class: Amino-acid biosynthesis

Sub-pathway: L-isoleucine from 2-oxobutanoate
Step 2 of 4: Ketol-acid reductoisomerase (NADP(+)), gene ilvC (RHE_CH02744), UniProt Q2K6M2, EC 1.1.1.86
  (2R)-2,3-dihydroxy-3-methylbutanoate + NADP(+) = (2S)-2-acetolactate + NADPH + H(+) [RHEA:22068]
  (2R,3R)-2,3-dihydroxy-3-methylpentanoate + NADP(+) = (S)-2-ethyl-2-hydroxy-3-oxobutanoate + NADPH + H(+) [RHEA:13493]
  Cofactors: Mg(2+)
  Function: Involved in the biosynthesis of branched-chain amino acids (BCAA). Catalyzes an alkyl-migration followed by a ketol-acid reduction of (S)-2-acetolactate (S2AL) to yield (R)-2,3-dihydroxy-isovalerate. In the isomerase reaction, S2AL is rearranged via a Mg-dependent methyl migration to produce 3-hydroxy-3-methyl-2-ketobutyrate (HMKB). In the reductase reaction, this 2-ketoacid undergoes a metal-dependent reduction by NADPH to yield (R)-2,3-dihydroxy-isovalerate.
  Evidence for the pathway: by sequence model
Step 3 of 4: Dihydroxy-acid dehydratase, gene ilvD (RHE_CH01704), UniProt Q2K9I7, EC 4.2.1.9
  (2R)-2,3-dihydroxy-3-methylbutanoate => 3-methyl-2-oxobutanoate + H2O [RHEA:24809]
  (2R,3R)-2,3-dihydroxy-3-methylpentanoate => (S)-3-methyl-2-oxopentanoate + H2O [RHEA:27694]
  Cofactors: [2Fe-2S] cluster, Mg(2+)
  Evidence for the pathway: by sequence model
